NOTCH2
Organism: Homo sapiens
Protein name: Neurogenic locus notch homolog protein 2

Receptors in cell-cell communication lists:
1. JAG1 (Protein jagged-1): listed by Baccin 2019 (via LIANA), HPMR (via LIANA), Kirouac 2010 (via LIANA), OmniPath ligrecextra; most lists have ligand and receptor the other way round; PMID 10958687, 23965337, 10551863
2. JAG2 (Protein jagged-2): listed by Baccin 2019 (via LIANA), OmniPath ligrecextra; most lists have ligand and receptor the other way round; PMID 10958687, 16713569
3. DLL1 (Delta-like protein 1): listed by Baccin 2019 (via LIANA); most lists have ligand and receptor the other way round
4. DLL4 (Delta-like protein 4): listed by Baccin 2019 (via LIANA); most lists have ligand and receptor the other way round